MNXR193524: reaction in the MetaNetX namespace

Reaction: UDP + alpha-D-Galf-(1->4)-beta-D-GalNAc-(1->4)-alpha-L-Rha-(1->3)-GlcNAc-PP-undecaprenol + H(+) = UDP-alpha-D-galactofuranose + beta-D-GalNAc-(1->4)-alpha-L-Rha-(1->3)-alpha-D-GlcNAc-PP-undecaprenol
Mass and charge balanced.
EC numbers: 2.4.1

The same reaction in each source database:
- MetaCyc RXN-21914: UDP-alpha-D-galactofuranose + beta-D-GalNAc-(1->4)-alpha-L-Rha-(1->3)-alpha-D-GlcNAc-PP-undecaprenol => UDP + alpha-D-Galf-(1->4)-beta-D-GalNAc-(1->4)-alpha-L-Rha-(1->3)-GlcNAc-PP-undecaprenol + H+
